Hydroxycarboxylic acid receptors
Organism: Homo sapiens
Source: scConnect, family

Members (3):
- HCAR1, HCAR2, HCAR3